# SCNN1A
Type: protein
Organism: Homo sapiens
Identifier: P37088
Protein name: Epithelial sodium channel subunit alpha

Curated causal relations that act on it:
1. dexamethasone (chemical) up-regulates SCNN1A (indirect).
  Evidence (PMID 10722699; Homo sapiens, A-549 cell; Regulation of expression): Dexamethasone induces α-ENaCmRNA expression in lung epithelial A549 cells
2. SP1 (Transcription factor Sp1) increases the expression of SCNN1A by transcriptional regulation (indirect).
  Evidence (PMID 12684058; Homo sapiens, lung epithelial cell; Regulation of expression): Transcription factors Sp1 and Sp3 activate alpha-ENaC2 transcription through a GC-rich element (Sp1-binding site) in the promoter. Sp1 and Sp3 are essential for alpha-ENaC2 transcription in lung epithelial cells and that dephosphorylation of the Sp transcription factors by PP1 suppresses alpha-ENaC2 expression.
3. SP3 (Transcription factor Sp3) increases the expression of SCNN1A by transcriptional regulation (indirect).
  Evidence (PMID 12684058; Homo sapiens, lung epithelial cell; Regulation of expression): Transcription factors Sp1 and Sp3 activate alpha-ENaC2 transcription through a GC-rich element (Sp1-binding site) in the promoter. Sp1 and Sp3 are essential for alpha-ENaC2 transcription in lung epithelial cells and that dephosphorylation of the Sp transcription factors by PP1 suppresses alpha-ENaC2 expression.
4. HMGA2 (High mobility group protein HMGI-C) represses the expression of SCNN1A by transcriptional regulation (indirect).
  Evidence (PMID 11390395; Rattus norvegicus, parotid acinar cell; Regulation of expression): Expression of endogenous alpha-ENaC gene in salivary Pa-4 cells is suppressed by an ectopic HMGI-C overexpression.
5. IL1B (Interleukin-1 beta) represses the expression of SCNN1A by transcriptional regulation (indirect).
  Evidence (PMID 15755725; Homo sapiens, alveolar epithelial cell; Regulation of transcription): Interleukin-1beta decreases expression of the epithelial sodium channel alpha-subunit in alveolar epithelial cells via a p38 MAPK-dependent signaling pathway.
6. MLLT3 (Protein AF-9) represses the expression of SCNN1A by transcriptional regulation (indirect).
  Evidence (PMID 20159978; Homo sapiens, renal epithelial cell; Regulation): AF9/MLLT3 contributes to the regulation of the gene encoding the epithelial sodium channel alpha, ENaCalpha, in renal tubular cells. Specifically, increases in AF9 protein lead to a reduction in ENaCalpha expression and changes in AF9 activity appear to be an important component of aldosterone signaling in the kidney.
7. TNF (Tumor necrosis factor) represses the expression of SCNN1A by transcriptional regulation (indirect).
  Evidence (PMID 16877633; Homo sapiens, alveolar epithelial cell; Regulation of expression): TNF, a proinflammatory cytokine present in several lung pathologies, decreases the expression and activity of the epithelial Na(+) channel (ENaC) by approximately 70% in alveolar epithelial cells.
8. NEDD4L (E3 ubiquitin-protein ligase NEDD4-like) destabilizes SCNN1A by ubiquitination.
  Evidence (PMID 15586017; Homo sapiens; Regulation of localization): The serum and glucocorticoid inducible kinase 1 (SGK1) is induced in the aldosterone sensitive distal nephron (ASDN) where it may stimulate Na reabsorption, partly by inhibiting ubiquitin ligase Nedd4-2-mediated retrieval of epithelial Na+ channel ENaC from the luminal membrane.